Menth-8-ene-1,2-diol (cpd18003) in ModelSEED biochemistry

formula C10H18O2, charge 0; SMILES C=C(C)C1CCC(C)(O)C(O)C1; InChIKey WKZWTZTZWGWEGE-UHFFFAOYSA-N

Synonyms: 1,2-Cyclohexanediol, 1-methyl-4-(1-methylethenyl)-; 1-Methyl-4-(1-methylethenyl)-1,2-cyclohexanediol; 1-Methyl-4-(1-methylvinyl)cyclohexane-1,2-diol; 1-methyl-4-(prop-1-en-2-yl)cyclohexane-1,2-diol; limonene-1,2-diol; p-Menth-8(9)-ene-1,2-diol; p-Menth-8-ene-1,2-diol

KEGG C18020; ChEBI 17219

Formed in:
- H2O + Limonene-1-2-epoxides <=> Menth-8-ene-1,2-diol (rxn48640)
Consumed in:
- NAD + Menth-8-ene-1,2-diol <=> NADH + H+ + 1-Hydroxymenth-8-en-2-one (rxn14363, EC 1.1.1.297)